U2AF1 (U2 small nuclear RNA auxiliary factor 1)
Signalling relations curated in SPIKE. Organism: Homo sapiens.

- Member of: Spliceosomal E Complex (complex); Ligated exon containing complex (complex); 3' end cleaved, ligated exon containing complex (complex); Spliceosomal active C complex with lariat containi (complex)
- Upstream: ATM regulates (effect not stated) U2AF1 by phosphorylation [Matsuoka 2007, PMID 17525332]
- Upstream: MYC activates (+) U2AF1 by transcription regulation. MYC putative target genes [Zeller 2006, PMID 17093053]
- Interacts with: RNPS1 (Y2H) [PMID 17145710]; SRSF2 (IP) [PMID 16713569]; NXF1 (IP) [PMID 16713569]; VCL (IP) [PMID 16189514]; SF3A2 [PMID 17332742]; SRSF1 (IP) [PMID 16189514]; U2AF2 (IP) [PMID 11551507, 16189514, 16713569]; CIRSR (Y2H) [PMID 15652350]; EPB41 (IP) [PMID 16189514]